Possible Homo sapiens genes, matched automatically to the figure's text: TNFSF11, SHH, SPP1

Caption: Breast cancer cells armed with Hh signaling disrupt the dynamic equilibrium in the bone to serve its purpose of self propagation and subsequent osteolysis. Breast cancer cells engane in a crosstalk with osteoblasts and osteoclasts. This cumulatively results in the differentiation and activation of osteoclasts and eventually leads to enhancing osteolysis and growth of breast tumor cells in the bone. Overall, this figure addresses the role of Hh signaling in the vicious cycle of osteolytic metastasis of breast cancer.
Paper: The Hedgehog Pathway Conditions the Bone Microenvironment for Osteolytic Metastasis of Breast Cancer. Shamik Das, et al. Int J Breast Cancer. 2012;2012:298623. PMC3262601, Figure 2
Pathway figure: Breast cancer cells armed with Hh signaling disrupt the dynamic equilibrium in the bone to serve its purpose of self propagation and subsequent osteolysis
